# Thr_leader regulon

Organism: Haemophilus influenzae Rd KW20
Source: RegPrecise 3
Regulator type: RNA regulatory element
Size: 3 genes in 1 operons
Method: comparative genomics reconstruction; positions are relative to the first gene's start codon

Regulated operons:
Operon thrA-thrB-thrC
  Element: ATCATTAGCACGATT... at -152 (score 62.2)
  thrA (HI0089): Aspartokinase (EC 2.7.2.4) / Homoserine dehydrogenase (EC 1.1.1.3)
  thrB (HI0088): Homoserine kinase (EC 2.7.1.39)
  thrC (HI0087): Threonine synthase (EC 4.2.3.1)

Biological process: Threonine biosynthesis
Regulator family: RF00506
Regulog: Thr_leader - Pasteurellales
